Hnrnpd (MGI:MGI:101947)
GO-CAM causal activity model. Organism: Mus musculus.

Annotated activities:
- Hnrnpd acts causally upstream of or within regulation of mRNA stability [mutant phenotype: PMID 14976220]